Organism: Arthrobacter chlorophenolicus A6
Source: RegPrecise 3
Regulator type: Transcription factor
Regulation mode: repressor
Size: 7 genes in 5 operons
Method: comparative genomics reconstruction; positions are relative to the first gene's start codon

Regulated operons:
Operon ndh
  Site: TAGTGAAGATTTTCACAA at -74 (score 6)
  ndh (Achl_1225): NADH dehydrogenase (EC 1.6.99.3)
Operon whiB
  Site: TAGTGAATAATTTCACAA at -52 (score 5.8)
  whiB (Achl_2428): WhiB-family transcriptional regulator involved in differentiation and sporulation
Operon pdhA-pdhB-pdhC
  Site: TTGTGAGTAGGGTCACAG at -109 (score 4.9)
  pdhA (Achl_1399): Pyruvate dehydrogenase E1 component, alpha subunit (EC 1.2.4.1)
  pdhB (Achl_1400): Pyruvate dehydrogenase E1 component, beta subunit (EC 1.2.4.1)
  pdhC (Achl_1401): Pyruvate dehydrogenase E2 (dihydrolipoamide acetyltransferase)
Operon pycA
  Site: CTGTGATGACTGACACAA at -93 (score 4.7)
  pycA (Achl_1547): Pyruvate carboxyl transferase (EC 6.4.1.1)
Operon pckA
  Site: TCGTAGAATTTTCCACAA at -121 (score 4)
  pckA (Achl_0814): Phosphoenolpyruvate carboxykinase [GTP] (EC 4.1.1.32)

Regulon: Rex regulon
Biological process: Energy metabolism
Effector: NADH
Regulator family: Rex
Regulator locus tag: Achl_3096
Regulog: Rex - Micrococcineae
